a ganglioside SM1a (d18:1(4E)) + 3'-phosphoadenylyl sulfate = a ganglioside SB1a (d18:1(4E)) + adenosine 3',5'-bisphosphate + H(+)
Rhea reaction RHEA:80123

Left side:
- a ganglioside SM1a (d18:1(4E)) [β-D-galactosyl-(1→3)-N-acetyl-β-D-galactosaminyl-(1→4)-(SO3)-3-β-D-galactosyl-(1→4)-β-D-glucosyl-(1↔1')-ceramide(d18:1(4E))(1−)]: CHEBI:142154; formula C45H78N2O26SR, charge -1; SMILES *C(=O)N[C@@H](CO[C@@H]1O[C@H](CO)[C@@H](O[C@@H]2O[C@H](CO)[C@H](O[C@@H]3O[C@H](CO)[C@H](O)[C@H](O[C@@H]4O[C@H](CO)[C@H](O)[C@H](O)[C@H]4O)[C@H]3NC(C)=O)[C@H](OS(=O)(=O)[O-])[C@H]2O)[C@H](O)[C@H]1O)[C@H](O)/C=C/CCCCCCCCCCCCC
- 3'-phosphoadenylyl sulfate [3'-phosphonato-5'-adenylyl sulfate(4−)]: CHEBI:58339; formula C10H11N5O13P2S, charge -4; SMILES Nc1ncnc2c1ncn2[C@@H]1O[C@H](COP(=O)([O-])OS(=O)(=O)[O-])[C@@H](OP(=O)([O-])[O-])[C@H]1O
Right side:
- a ganglioside SB1a (d18:1(4E)) [3-O-sulfo-β-D-galactosyl-(1→3)-N-acetyl-β-D-galactosaminyl-(1→4)-(3-O-sulfo)-β-D-galactosyl-(1→4)-β-D-glucosyl-(1↔1')-ceramide(d18:1(4E))(2−)]: CHEBI:142172; formula C45H77N2O29S2R, charge -2; SMILES *C(=O)N[C@@H](CO[C@@H]1O[C@H](CO)[C@@H](O[C@@H]2O[C@H](CO)[C@H](O[C@@H]3O[C@H](CO)[C@H](O)[C@H](O[C@@H]4O[C@H](CO)[C@H](O)[C@H](OS(=O)(=O)[O-])[C@H]4O)[C@H]3NC(C)=O)[C@H](OS(=O)(=O)[O-])[C@H]2O)[C@H](O)[C@H]1O)[C@H](O)/C=C/CCCCCCCCCCCCC
- adenosine 3',5'-bisphosphate [adenosine 3',5'-bismonophosphate(4−)]: CHEBI:58343; formula C10H11N5O10P2, charge -4; SMILES Nc1ncnc2c1ncn2[C@@H]1O[C@H](COP(=O)([O-])[O-])[C@@H](OP(=O)([O-])[O-])[C@H]1O
- H(+) [hydron]: CHEBI:15378; formula H, charge 1; SMILES [H+]
Reaction SMILES (left to right): *C(=O)N[C@@H](CO[C@@H]1O[C@H](CO)[C@@H](O[C@@H]2O[C@H](CO)[C@H](O[C@@H]3O[C@H](CO)[C@H](O)[C@H](O[C@@H]4O[C@H](CO)[C@H](O)[C@H](O)[C@H]4O)[C@H]3NC(C)=O)[C@H](OS(=O)(=O)[O-])[C@H]2O)[C@H](O)[C@H]1O)[C@H](O)/C=C/CCCCCCCCCCCCC.NC1=NC=NC2=C1N=CN2[C@@H]1O[C@H](COP(=O)([O-])OS(=O)(=O)[O-])[C@@H](OP(=O)([O-])[O-])[C@H]1O>>*C(=O)N[C@@H](CO[C@@H]1O[C@H](CO)[C@@H](O[C@@H]2O[C@H](CO)[C@H](O[C@@H]3O[C@H](CO)[C@H](O)[C@H](O[C@@H]4O[C@H](CO)[C@H](O)[C@H](OS(=O)(=O)[O-])[C@H]4O)[C@H]3NC(C)=O)[C@H](OS(=O)(=O)[O-])[C@H]2O)[C@H](O)[C@H]1O)[C@H](O)/C=C/CCCCCCCCCCCCC.NC1=NC=NC2=C1N=CN2[C@@H]1O[C@H](COP(=O)([O-])[O-])[C@@H](OP(=O)([O-])[O-])[C@H]1O.[H+]
Status: preliminary, chemically balanced.
Comment: child reaction of RHEA:79207, where the sphingoid base is represented by sphingosine (d18:1(4E)) which is the most prevalent sphingoid base in human. Based on the Galactosylceramide sulfotransferase catalytic activity of enzymes such as GAL3ST1 (Q99999) we infer this reaction takes place.
Specific form of: a ganglioside SM1a + 3'-phosphoadenylyl sulfate = a ganglioside SB1a + adenosine 3',5'-bisphosphate + H(+) (RHEA:79207)
